Organism: Homo sapiens

Subunits:
Actin-like protein 6A (ACTL6A, UniProt O96019). Involved in transcriptional activation and repression of select genes by chromatin remodeling (alteration of DNA-nucleosome topology). Required for maximal ATPase activity of SMARCA4/BRG1/BAF190A and for association of the SMARCA4/BRG1/BAF190A containing remodeling complex BAF with chromatin/nuclear matrix. Belongs to the neural progenitors-specific chromatin remodeling complex (npBAF complex) and is required for the proliferation of neural progenitors. During neural development a switch from a stem/progenitor to a post-mitotic chromatin remodeling mechanism occurs as neurons exit the cell cycle and become committed to their adult state. The transition from proliferating neural stem/progenitor cells to post-mitotic neurons requires a switch in subunit composition of the npBAF and nBAF complexes. As neural progenitors exit mitosis and differentiate into neurons, npBAF complexes which contain ACTL6A/BAF53A and PHF10/BAF45A, are exchanged for homologous alternative ACTL6B/BAF53B and DPF1/BAF45B or DPF3/BAF45C subunits in neuron-specific complexes (nBAF). The npBAF complex is essential for the self-renewal/proliferative capacity of the multipotent neural stem cells. The nBAF complex along with CREST plays a role regulating the activity of genes essential for dendrite growth (By similarity). Component of the NuA4 histone acetyltransferase (HAT) complex which is involved in transcriptional activation of select genes principally by acetylation of nucleosomal histones H4 and H2A. This modification may both alter nucleosome - DNA interactions and promote interaction of the modified histones with other proteins which positively regulate transcription. This complex may be required for the activation of transcriptional programs associated with oncogene and proto-oncogene mediated growth induction, tumor suppressor mediated growth arrest and replicative senescence, apoptosis, and DNA repair. NuA4 may also play a direct role in DNA repair when recruited to sites of DNA damage. Putative core component of the chromatin remodeling INO80 complex which is involved in transcriptional regulation, DNA replication and probably DNA repair.
AT-rich interactive domain-containing protein 1A (ARID1A, UniProt O14497). Involved in transcriptional activation and repression of select genes by chromatin remodeling (alteration of DNA-nucleosome topology). Binds DNA non-specifically. Belongs to the neural progenitors-specific chromatin remodeling complex (npBAF complex) and the neuron-specific chromatin remodeling complex (nBAF complex). During neural development a switch from a stem/progenitor to a post-mitotic chromatin remodeling mechanism occurs as neurons exit the cell cycle and become committed to their adult state. The transition from proliferating neural stem/progenitor cells to post-mitotic neurons requires a switch in subunit composition of the npBAF and nBAF complexes. As neural progenitors exit mitosis and differentiate into neurons, npBAF complexes which contain ACTL6A/BAF53A and PHF10/BAF45A, are exchanged for homologous alternative ACTL6B/BAF53B and DPF1/BAF45B or DPF3/BAF45C subunits in neuron-specific complexes (nBAF). The npBAF complex is essential for the self-renewal/proliferative capacity of the multipotent neural stem cells. The nBAF complex along with CREST plays a role regulating the activity of genes essential for dendrite growth (By similarity).
Protein arginine N-methyltransferase 5 (PRMT5, UniProt O14744), EC 2.1.1.-; 2.1.1.125. Arginine methyltransferase that can both catalyze the formation of omega-N monomethylarginine (MMA) and symmetrical dimethylarginine (sDMA), with a preference for the formation of MMA. Specifically mediates the symmetrical dimethylation of arginine residues in the small nuclear ribonucleoproteins Sm D1 (SNRPD1) and Sm D3 (SNRPD3); such methylation being required for the assembly and biogenesis of snRNP core particles. Methylates SUPT5H. Mono- and dimethylates arginine residues of myelin basic protein (MBP) in vitro. Plays a role in the assembly of snRNP core particles. May play a role in cytokine-activated transduction pathways. Negatively regulates cyclin E1 promoter activity and cellular proliferation. May regulate the SUPT5H transcriptional elongation properties. May be part of a pathway that is connected to a chloride current, possibly through cytoskeletal rearrangement. Methylates histone H2A and H4 'Arg-3' during germ cell development. Methylates histone H3 'Arg-8', which may repress transcription. Methylates the Piwi proteins (PIWIL1, PIWIL2 and PIWIL4), methylation of Piwi proteins being required for the interaction with Tudor domain-containing proteins and subsequent localization to the meiotic nuage. Methylates RPS10. Attenuates EGF signaling through the MAPK1/MAPK3 pathway acting at 2 levels. First, monomethylates EGFR; this enhances EGFR 'Tyr-1197' phosphorylation and PTPN6 recruitment, eventually leading to reduced SOS1 phosphorylation. Second, methylates RAF1 and probably BRAF, hence destabilizing these 2 signaling proteins and reducing their catalytic activity. Required for induction of E-selectin and VCAM-1, on the endothelial cells surface at sites of inflammation. Methylates HOXA9. Methylates and regulates SRGAP2 which is involved in cell migration and differentiation.
Transcription activator BRG1 (SMARCA4, UniProt P51532), EC 3.6.4.-. Transcriptional coactivator cooperating with nuclear hormone receptors to potentiate transcriptional activation. Component of the CREST-BRG1 complex, a multiprotein complex that regulates promoter activation by orchestrating a calcium-dependent release of a repressor complex and a recruitment of an activator complex. In resting neurons, transcription of the c-FOS promoter is inhibited by BRG1-dependent recruitment of a phospho-RB1-HDAC repressor complex. Upon calcium influx, RB1 is dephosphorylated by calcineurin, which leads to release of the repressor complex. At the same time, there is increased recruitment of CREBBP to the promoter by a CREST-dependent mechanism, which leads to transcriptional activation. The CREST-BRG1 complex also binds to the NR2B promoter, and activity-dependent induction of NR2B expression involves a release of HDAC1 and recruitment of CREBBP. Belongs to the neural progenitors-specific chromatin remodeling complex (npBAF complex) and the neuron-specific chromatin remodeling complex (nBAF complex). During neural development a switch from a stem/progenitor to a post-mitotic chromatin remodeling mechanism occurs as neurons exit the cell cycle and become committed to their adult state. The transition from proliferating neural stem/progenitor cells to post-mitotic neurons requires a switch in subunit composition of the npBAF and nBAF complexes. As neural progenitors exit mitosis and differentiate into neurons, npBAF complexes which contain ACTL6A/BAF53A and PHF10/BAF45A, are exchanged for homologous alternative ACTL6B/BAF53B and DPF1/BAF45B or DPF3/BAF45C subunits in neuron-specific complexes (nBAF). The npBAF complex is essential for the self-renewal/proliferative capacity of the multipotent neural stem cells. The nBAF complex along with CREST plays a role regulating the activity of genes essential for dendrite growth. SMARCA4/BAF190A may promote neural stem cell self-renewal/proliferation by enhancing Notch-dependent proliferative signals, while concurrently making the neural stem cell insensitive to SHH-dependent differentiating cues (By similarity). Acts as a corepressor of ZEB1 to regulate E-cadherin transcription and is required for induction of epithelial-mesenchymal transition (EMT) by ZEB1.
SWI/SNF-related matrix-associated actin-dependent regulator of chromatin subfamily B member 1 (SMARCB1, UniProt Q12824). Core component of the BAF (hSWI/SNF) complex. This ATP-dependent chromatin-remodeling complex plays important roles in cell proliferation and differentiation, in cellular antiviral activities and inhibition of tumor formation. The BAF complex is able to create a stable, altered form of chromatin that constrains fewer negative supercoils than normal. This change in supercoiling would be due to the conversion of up to one-half of the nucleosomes on polynucleosomal arrays into asymmetric structures, termed altosomes, each composed of 2 histones octamers. Stimulates in vitro the remodeling activity of SMARCA4/BRG1/BAF190A. Involved in activation of CSF1 promoter. Belongs to the neural progenitors-specific chromatin remodeling complex (npBAF complex) and the neuron-specific chromatin remodeling complex (nBAF complex). During neural development a switch from a stem/progenitor to a post-mitotic chromatin remodeling mechanism occurs as neurons exit the cell cycle and become committed to their adult state. The transition from proliferating neural stem/progenitor cells to post-mitotic neurons requires a switch in subunit composition of the npBAF and nBAF complexes. As neural progenitors exit mitosis and differentiate into neurons, npBAF complexes which contain ACTL6A/BAF53A and PHF10/BAF45A, are exchanged for homologous alternative ACTL6B/BAF53B and DPF1/BAF45B or DPF3/BAF45C subunits in neuron-specific complexes (nBAF). The npBAF complex is essential for the self-renewal/proliferative capacity of the multipotent neural stem cells. The nBAF complex along with CREST plays a role regulating the activity of genes essential for dendrite growth (By similarity). Plays a key role in cell-cycle control and causes cell cycle arrest in G0/G1.
SWI/SNF complex subunit SMARCC1 (SMARCC1, UniProt Q92922). Involved in transcriptional activation and repression of select genes by chromatin remodeling (alteration of DNA-nucleosome topology). May stimulate the ATPase activity of the catalytic subunit of the complex. Belongs to the neural progenitors-specific chromatin remodeling complex (npBAF complex) and the neuron-specific chromatin remodeling complex (nBAF complex). During neural development a switch from a stem/progenitor to a post-mitotic chromatin remodeling mechanism occurs as neurons exit the cell cycle and become committed to their adult state. The transition from proliferating neural stem/progenitor cells to post-mitotic neurons requires a switch in subunit composition of the npBAF and nBAF complexes. As neural progenitors exit mitosis and differentiate into neurons, npBAF complexes which contain ACTL6A/BAF53A and PHF10/BAF45A, are exchanged for homologous alternative ACTL6B/BAF53B and DPF1/BAF45B or DPF3/BAF45C subunits in neuron-specific complexes (nBAF). The npBAF complex is essential for the self-renewal/proliferative capacity of the multipotent neural stem cells. The nBAF complex along with CREST plays a role regulating the activity of genes essential for dendrite growth (By similarity).
SWI/SNF complex subunit SMARCC2 (SMARCC2, UniProt Q8TAQ2). Involved in transcriptional activation and repression of select genes by chromatin remodeling (alteration of DNA-nucleosome topology). Can stimulate the ATPase activity of the catalytic subunit of these complexes. May be required for CoREST dependent repression of neuronal specific gene promoters in non-neuronal cells. Belongs to the neural progenitors-specific chromatin remodeling complex (npBAF complex) and the neuron-specific chromatin remodeling complex (nBAF complex). During neural development a switch from a stem/progenitor to a post-mitotic chromatin remodeling mechanism occurs as neurons exit the cell cycle and become committed to their adult state. The transition from proliferating neural stem/progenitor cells to post-mitotic neurons requires a switch in subunit composition of the npBAF and nBAF complexes. As neural progenitors exit mitosis and differentiate into neurons, npBAF complexes which contain ACTL6A/BAF53A and PHF10/BAF45A, are exchanged for homologous alternative ACTL6B/BAF53B and DPF1/BAF45B or DPF3/BAF45C subunits in neuron-specific complexes (nBAF). The npBAF complex is essential for the self-renewal/proliferative capacity of the multipotent neural stem cells. The nBAF complex along with CREST plays a role regulating the activity of genes essential for dendrite growth (By similarity).
SWI/SNF-related matrix-associated actin-dependent regulator of chromatin subfamily D member 1 (SMARCD1, UniProt Q96GM5). Involved in chromatin remodeling. Belongs to the neural progenitors-specific chromatin remodeling complex (npBAF complex) and the neuron-specific chromatin remodeling complex (nBAF complex). During neural development a switch from a stem/progenitor to a post-mitotic chromatin remodeling mechanism occurs as neurons exit the cell cycle and become committed to their adult state. The transition from proliferating neural stem/progenitor cells to post-mitotic neurons requires a switch in subunit composition of the npBAF and nBAF complexes. As neural progenitors exit mitosis and differentiate into neurons, npBAF complexes which contain ACTL6A/BAF53A and PHF10/BAF45A, are exchanged for homologous alternative ACTL6B/BAF53B and DPF1/BAF45B or DPF3/BAF45C subunits in neuron-specific complexes (nBAF). The npBAF complex is essential for the self-renewal/proliferative capacity of the multipotent neural stem cells. The nBAF complex along with CREST plays a role regulating the activity of genes essential for dendrite growth (By similarity). Has a strong influence on vitamin D-mediated transcriptional activity from an enhancer vitamin D receptor element (VDRE). May be a link between mammalian SWI-SNF-like chromatin remodeling complexes and the vitamin D receptor (VDR) heterodimer. Mediates critical interactions between nuclear receptors and the BRG1/SMARCA4 chromatin-remodeling complex for transactivation.
SWI/SNF-related matrix-associated actin-dependent regulator of chromatin subfamily E member 1 (SMARCE1, UniProt Q969G3). Involved in transcriptional activation and repression of select genes by chromatin remodeling (alteration of DNA-nucleosome topology). Belongs to the neural progenitors-specific chromatin remodeling complex (npBAF complex) and the neuron-specific chromatin remodeling complex (nBAF complex). During neural development a switch from a stem/progenitor to a post-mitotic chromatin remodeling mechanism occurs as neurons exit the cell cycle and become committed to their adult state. The transition from proliferating neural stem/progenitor cells to post-mitotic neurons requires a switch in subunit composition of the npBAF and nBAF complexes. As neural progenitors exit mitosis and differentiate into neurons, npBAF complexes which contain ACTL6A/BAF53A and PHF10/BAF45A, are exchanged for homologous alternative ACTL6B/BAF53B and DPF1/BAF45B or DPF3/BAF45C subunits in neuron-specific complexes (nBAF). The npBAF complex is essential for the self-renewal/proliferative capacity of the multipotent neural stem cells. The nBAF complex along with CREST plays a role regulating the activity of genes essential for dendrite growth (By similarity). Required for the coactivation of estrogen responsive promoters by Swi/Snf complexes and the SRC/p160 family of histone acetyltransferases (HATs). Also specifically interacts with the CoREST corepressor resulting in repression of neuronal specific gene promoters in non-neuronal cells.

Enzyme or complex: Brg1-associated complex III